2-desamino-2-methylaminopterin
Mus musculus, Comparative Toxicogenomics Database, MeSH C058706

Interactions in context:
- 2-desamino-2-methylaminopterin analog binds to and results in decreased activity of ATIC protein (PMID 1313737)
- 2-desamino-2-methylaminopterin analog binds to and results in decreased activity of TYMS protein (PMID 1313737)
